Curated chemical-gene interactions, Comparative Toxicogenomics Database
Organism: Homo sapiens

The compound results in decreased activity of protein:
- MMP9 (PMID 24291160)

Effects on cell and tissue processes:
- the compound results in decreased cell migration, in Breast, Cell Line, Tumor (PMID 24291160)

Compound: 2-methoxy-1,4-naphthoquinone (MeSH C096118)
